Candidate Homo sapiens genes, from OCR of the figure and alias matching: ETNK2, CHKA, PCYT2, PCYT1A, CHPT1, LPCAT3, PISD, PEMT, PTDSS1, PTDSS2

Caption: The name in bold between parentheses corresponds to the gene coding for the dominant isoform in adult liver. Constitutive deletion of E2F2 gene promotes increased phosphatidylethanolamine (PE) relative content, a low phosphatidylcholine (PC):PE ratio, increased expression of genes required for PE formation and deregulated expression of some genes involved both in the Kennedy pathway for PC synthesis and the deacylation:reacylation arm of PC turnover. Such permanent decrease in the PC:PE ratio may impact phospholipid-related biological responses. CTP, cytidinetriphosphate; CDP, cytidinediphosphate; LPC, lysophosphatidylcholine, PA, phosphatidic acid; TAG, triacylglycerol. The Lands (deacylation-reacylation) cycle consists of phospholipases A2 (or A1) and acyl:CoA lysophospholipid acyltransferases. We only show here the deacylation/reacylation of phosphatidylcholine. Transcript upregulations are shown in red and downregulations in green.
Paper: The E2F2 Transcription Factor Sustains Hepatic Glycerophospholipid Homeostasis in Mice. Eduardo N. Maldonado, et al. PLoS One. 2014;9(11):e112620. PMC4232400, F5
Pathway figure: E2F2 Transcription Factor Sustains Hepatic Glycerophospholipid Homeostasis in Mice
